Terpenoid backbone biosynthesis in Kluyveromyces lactis NRRL Y-1140
Subsystem of OptFlux repository model iOD907, a genome-scale metabolic model of Kluyveromyces lactis NRRL Y-1140. It holds 11 reactions and 8 genes.

1. R02082 C3 ((S)-3-Hydroxy-3-methylglutaryl-CoA+2NADPH+2H+=>(R)-Mevalonate+CoA+2NADP+) (01755), EC 1.1.1.34
   2 C00005 NADPH + 2 C00080 H+ + C00356 (S)-3-Hydroxy-3-methylglutaryl-CoA → 2 C00006 NADP+ + C00010 CoA + C00418 (R)-Mevalonate  (cytoplasmic)
   Genes: HMG1_KLULA_KLLA0B04642g

2. R02245 C3 (ATP+(R)-Mevalonate=>ADP+(R)-5-Phosphomevalonate) (00303), EC 2.7.1.36
   C00418 (R)-Mevalonate + C00002 ATP → C01107 (R)-5-Phosphomevalonate + C00008 ADP  (cytoplasmic)
   Genes: ERG12_KLULA_KLLA0C07469g

3. R03245 C3 (ATP+(R)-5-Phosphomevalonate=>ADP+(R)-5-Diphosphomevalonate) (01692), EC 2.7.4.2
   C01107 (R)-5-Phosphomevalonate + C00002 ATP → C01143 (R)-5-Diphosphomevalonate + C00008 ADP  (cytoplasmic)
   Genes: ERG8_KLULA_KLLA0C07084g

4. R01121 C3 (ATP+(R)-5-Diphosphomevalonate=>ADP+Orthophosphate+Isopentenyldiphosphate+CO2) (00217), EC 4.1.1.33
   C01143 (R)-5-Diphosphomevalonate + C00002 ATP → C00129_Isopentenyl diphosphate_C5H12O7P2 + C00011 CO2 + C00008 ADP + C00009 Orthophosphate  (cytoplasmic)
   Genes: ERG19_KLULA_KLLA0F10285g

5. R02003 C3 (Geranyldiphosphate+Isopentenyldiphosphate=>Diphosphate+trans,trans-Farnesyldiphosphate) (00775), EC 2.5.1.10
   C00129_Isopentenyl diphosphate_C5H12O7P2 + C00341_Geranyl diphosphate_C10H20O7P2 → C00448_trans,trans-Farnesyl diphosphate_C15H28O7P2 + C00013 Diphosphate  (cytoplasmic)
   Genes: BTS1_KLULA_KLLA0E23299g or ERG20_KLLA0A06732g

6. R06447 C3 (trans,trans-Farnesyldiphosphate+8Isopentenyldiphosphate<=>di-trans,poly-cis-Undecaprenyldiphosphate+8Diphosphate) (01099), EC 2.5.1.31
   8 C00129_Isopentenyl diphosphate_C5H12O7P2 + C00448_trans,trans-Farnesyl diphosphate_C15H28O7P2 ⇌ C04574_di-trans,poly-cis-Undecaprenyl diphosphate_C55H92O7P2 + 8 C00013 Diphosphate  (cytoplasmic)
   Genes: NUS1_KLULA_KLLA0F05203g

7. R02061 C3 (trans,trans-Farnesyldiphosphate+Isopentenyldiphosphate=>Diphosphate+Geranylgeranyldiphosphate) (01032), EC 2.5.1.29
   C00129_Isopentenyl diphosphate_C5H12O7P2 + C00448_trans,trans-Farnesyl diphosphate_C15H28O7P2 → C00013 Diphosphate + C00353_Geranylgeranyl diphosphate_C20H36O7P2  (cytoplasmic)
   Genes: BTS1_KLULA_KLLA0E23299g

8. R09246 C3 (Geranylgeranyldiphosphate+2Isopentenyldiphosphate=>all-trans-Hexaprenyldiphosphate+2Diphosphate) (01546), EC 2.5.1.82
   2 C00129_Isopentenyl diphosphate_C5H12O7P2 + C00353_Geranylgeranyl diphosphate_C20H36O7P2 → C01230_all-trans-Hexaprenyl diphosphate_C30H52O7P2 + 2 C00013 Diphosphate  (cytoplasmic)

9. R09245 C3 (trans,trans-Farnesyldiphosphate+3Isopentenyldiphosphate=>all-trans-Hexaprenyldiphosphate+3Diphosphate) (01548), EC 2.5.1.83
   3 C00129_Isopentenyl diphosphate_C5H12O7P2 + C00448_trans,trans-Farnesyl diphosphate_C15H28O7P2 → C01230_all-trans-Hexaprenyl diphosphate_C30H52O7P2 + 3 C00013 Diphosphate  (cytoplasmic)

10. R01658 C3 (Dimethylallyldiphosphate+Isopentenyldiphosphate=>Diphosphate+Geranyldiphosphate) (01346), EC 2.5.1.1
   C00235_Dimethylallyl diphosphate_C5H12O7P2 + C00129_Isopentenyl diphosphate_C5H12O7P2 → C00013 Diphosphate + C00341_Geranyl diphosphate_C10H20O7P2  (cytoplasmic)
   Genes: BTS1_KLULA_KLLA0E23299g or ERG20_KLLA0A06732g

11. R01123 C3 (Isopentenyldiphosphate<=>Dimethylallyldiphosphate) (01377), EC 5.3.3.2
   C00129_Isopentenyl diphosphate_C5H12O7P2 ⇌ C00235_Dimethylallyl diphosphate_C5H12O7P2  (cytoplasmic)
   Genes: IDI1_KLULA_KLLA0F00924g